EC 2.7.7.43: N-acylneuraminate cytidylyltransferase

Reaction catalysed:
- an N-acylneuraminate + CTP = a CMP-N-acyl-beta-neuraminate + diphosphate
Other names: CMP-N-acetylneuraminic acid synthetase; CMP-NeuNAc synthetase; CMP-sialate diphosphorylase; CMP-sialate pyrophosphorylase; CMP-sialate synthase; CMP-sialic acid synthetase
Comments:
- Acts on N-acetyl- and N-glycolyl- derivatives.
Class: Transferases (EC 2.-.-.-) > Transferring phosphorus-containing groups (EC 2.7.-.-) > Nucleotidyltransferases (EC 2.7.7.-)
Rhea reactions: an N-acylneuraminate + CTP = a CMP-N-acyl-beta-neuraminate + diphosphate (RHEA:11344); N-acetylneuraminate + CTP = CMP-N-acetyl-beta-neuraminate + diphosphate (RHEA:80843); N-glycoloylneuraminate + CTP = CMP-N-glycoloyl-beta-neuraminate + diphosphate (RHEA:89187)
Cofactors recorded on its proteins: Mg(2+) (5), Mn(2+) (4)
Pathways recorded on its proteins:
- Amino-sugar metabolism; N-acetylneuraminate metabolism (9)
- Capsule biogenesis; capsule polysaccharide biosynthesis (1)

Swiss-Prot proteins (17 in 15 organisms):
- Bos taurus (Bovine): CMAS (Q3SZM5)
- Campylobacter jejuni subsp. jejuni serotype O:6 (strain 81116 / NCTC 11828): HS6.5 (P0DY07)
- Danio rerio (Zebrafish) (Brachydanio rerio): cmasa (Q0E671), cmasb (H9BFW7)
- Escherichia coli O18:K1:H7 (strain RS218 / NMEC): neuA (P13266)
- Haemophilus influenzae (strain ATCC 51907 / DSM 11121 / KW20 / Rd): neuA (Q57140)
- Homo sapiens (Human): CMAS (Q8NFW8)
- Mus musculus (Mouse): Cmas (Q99KK2)
- Neisseria meningitidis: neuA (P0A0Z8)
- Neisseria meningitidis serogroup B (strain ATCC BAA-335 / MC58): neuA (P0A0Z7)
- Oncorhynchus mykiss (Rainbow trout) (Salmo gairdneri): cmas (Q90WG6)
- Pongo abelii (Sumatran orangutan) (Pongo pygmaeus abelii): CMAS (Q5R6R5)
- Rattus norvegicus (Rat): P29188, Cmas (P69060)
- Streptococcus agalactiae serotype III (strain NEM316): neuA (P0A4V0)
- Streptococcus agalactiae serotype Ia (strain ATCC 27591 / A909 / CDC SS700): neuA (P0A4V1)
- Streptococcus agalactiae serotype V (strain ATCC BAA-611 / 2603 V/R): neuA (Q9AFG9)
